DOP1 (SGD:S000002548)
GO-CAM causal activity model. Organism: Saccharomyces cerevisiae S288C.

Annotated activities:
- DOP1 acts in retrograde transport, vesicle recycling within Golgi [mutant phenotype: PMID 30981741]
- DOP1 acts in cell morphogenesis [mutant phenotype: PMID 10931277]
- DOP1 acts in retrograde transport, endosome to Golgi [mutant phenotype: PMID 16301316]
- DOP1 has no recorded molecular function [no data found: GO_REF:0000015]
Other statements:
- DOP1 (located in cytoplasm) [high throughput direct assay: PMID 14562095]
- DOP1 (located in cytosol) [high throughput direct assay: PMID 26928762]
- DOP1 (located in endosome) [direct assay: PMID 20477991]
- DOP1 (located in mitochondrion) [high throughput direct assay: PMID 14576278]
- DOP1 (located in trans-Golgi network) [direct assay: PMID 16301316]